A schematic model for the role of ANXA2 in the pathogenesis of adenomyosis
Proteomics Identification of Annexin A2 as a Key Mediator in the Metastasis and Proangiogenesis of Endometrial Cells in Human Adenomyosis. Shengtao Zhou, et al. Mol Cell Proteomics. 2012 Jul;11(7):M112.017988. PMC3394960, F10

A schematic model for the role of ANXA2 in the pathogenesis of adenomyosis. A, uterine endometrium under normal conditions. B, under elevated E2 concentration, endometrial epithelial cells undergo EMT process and acquire increased migration potential. C, molecular events during E2-induced EMT in adenomyosis development. Increased E2 level in females might lead to overexpression of ANXA2 in endometrial epithelial cells that causes EMT. This process involves E-cadherin suppression and vimentin induction in ANXA2-overexpressing cells. Loss of E-cadherin expression, together with inhibition of GSK-3β, results in nuclear localization of β-catenin that activates β-catenin/Tcf signaling. Hence, these cells may acquire increased capacity of proliferation, motility, invasion, and anoikis resistance in the new microenvironment. Moreover, ANXA2-expressing cells could activate the HIF-1α/VEGF-A signaling pathway that contributes to neovascularization in the new microenvironment that supports the ectopic growth of endometrium during the pathogenesis of adenomyosis. D, ectopic growth of endometrium supported by neovasculature in adenomyosis.

Possible Homo sapiens genes, matched automatically to the figure's text: CDH1, ANXA2, CTNNB1, VEGFA
